Caption: A subset of volatile attractants involved in deceptive orchid pollination and their potential biosynthetic pathways. (A) Formation of 2-hydroxy-6-methylacetophenone (2) using one acetyl-CoA and four malonyl-CoA starter units via a polyketide synthase pathway involving aldol condensation, reduction, tautomerization, and decarboxylation/dehydration reactions. Involvement of polyketide synthase (PKS) is indicated. (B) Formation of the (Methylthio)phenols, 2-(methylthio)phenol (3), 2-(methylthio)benzene-1,4-diol (4), 4-hydroxy-3-(methylthio)benzaldehyde (5), and 4-(hydroxymethyl)-2-(methylthio)phenol (6) via sulfhydryl/thiol (-SH) methylation of sulfhydryl-containing precursors. Involvement of S-methyltransferase (SMT) and O-methyltransferase (OMT) is indicated. (C) Formation of dimethyl disulfide (7) and dimethyl trisulfide (8) via auto-oxidation of methanethiol. The action of C-S lyase activity on methionine produces α-ketobutyrate, ammonia, and methanethiol. Involvement of methionine gamma-lyase (MGL) is indicated. (D) Formation of 1-octen-3-ol (12) via the lipoxygenase (LOX) pathway with arachidonic acid and γ-linolenic acid as precursors. Involvement of LOX enzymes is indicated. Note that LOX activities on arachidonic acid and γ-linolenic acid precursors can give rise to 12-Hydroperoxyeicosatetraenoic acid (12-HPETE) and 10-γ-hydroperoxyoctadecatrienoic acid (10-γ-HPOTE) products, respectively. 12-HPETE and 10-γ-HPOTE serve as intermediates for the formation of compounds such as 12 and (2Z)-octen-1-ol via unusual LOX fatty acid chain-cleaving lyase activities. (E) Formation of ethyl 2-methylpropanoate (16) via decarboxylation and esterification of α-ketoisovalerate intermediate. (F) Formation of 3-methyl butanol (18) via decarboxylation and reduction/oxidation of α-ketoisocaproate intermediate. Transamination/deamination of L-valine and L-leucine leads to the formation of α-ketoisovalerate and α-ketoisocaproate, respectively. Involvement of branched-chain aminotransferase (BCAT) enzymes is indicated. Note that α-ketoisovalerate can serve as alternative intermediate for (18). The numbering of compounds are kept consistent as listed in Figure for clarity.
Paper: The Biosynthesis of Unusual Floral Volatiles and Blends Involved in Orchid Pollination by Deception: Current Progress and Future Prospects. Darren C. J. Wong, et al. Front Plant Sci. 2017;8:1955. PMC5693887, FIGURE 2
Pathway figure: A subset of volatile attractants involved in deceptive orchid pollination and their potential biosynthetic pathways
